FBXO17: innate immunity interactions
Curated in InnateDB. Organism: Homo sapiens.

CUL1 interacts with FBXO17 (physical association). anti tag coimmunoprecipitation, epithelial cell, embryonic kidney cell line, PMID 21145461